hsa-miR-20a-5p
Mus musculus, miRTarBase

Content: experimentally tested microRNA to target interactions; genes are those of the organism named

Repressed targets with strong evidence (2):
- Prkg1 (protein kinase, cGMP-dependent, type I): Immunocytochemistry, Luciferase reporter assay, qRT-PCR, Western blot; PMID 25447536
- Tgfbr2 (transforming growth factor, beta receptor II): Luciferase reporter assay, qRT-PCR, Western blot; PMID 22095742

Weak evidence from HITS-CLIP聽, PMID 24038734 (2):
- Fem1a (fem 1 homolog a)
- Piwil2 (piwi-like RNA-mediated gene silencing 2)
